trehalose biosynthesis VII (MetaCyc pathway)

2 reactions in ModelSEED biochemistry, ordered through shared intermediates.

1. D-Glucose + UDP-GLUCOSE <=> UDP + H+ + TRHL
  RXN-9613.c, rxn25702; dG'0 -4.8 +/- 0.7 kcal/mol (eQuilibrator)
2. UDP-glucose + D-Glucose <=> UDP + H+ + TRHL
  unnamed reaction, rxn44034; dG'0 -2.0 +/- 0.5 kcal/mol (eQuilibrator)

Classes: Trehalose Biosynthesis; Organic Solute Biosynthesis; Metabolic Regulator Biosynthesis; Sugar Biosynthesis; Carbohydrate Biosynthesis